5-deoxy-D-ribulose 1-phosphate (cpd30797) in ModelSEED biochemistry

formula C5H11O7P, charge 0, mass 230.0

Formed in:
- 2 H+ + 5-Deoxyribose-1-phosphate <=> 5-deoxy-D-ribulose 1-phosphate (rxn39251)
Consumed in:
- 5-deoxy-D-ribulose 1-phosphate <=> 2 H+ + Acetaldehyde + Glycerone-phosphate (rxn39252)